sulfate activation for sulfonation
Source: HumanCyc, through Pathway Commons. Organism: Homo sapiens.
Genes (2): PAPSS1, PAPSS2
Small molecules (3): 3'-phosphonato-5'-adenylyl sulfate(4-); 5'-adenylyl sulfate(2-); sulfate
Pathway Commons derived these pairs by rule from the database's reactions. Any PMIDs belong to those reactions, and may not test the pair.

Binary relations derived from the pathway's reactions:
- PAPSS1 catalyses a step that precedes the step catalysed by PAPSS2 [PMID 2537056, 9576487, 9668121, 9714015, 9771708, 10679223 and 3 more].
- PAPSS2 catalyses a step that precedes the step catalysed by PAPSS1 [PMID 2537056, 9576487, 9668121, 9771708, 10679223, 11931637 and 1 more].
- Each of sulfate, 5'-adenylyl sulfate(2-) is consumed under control of PAPSS1 [PMID 9576487, 9668121, 9771708, 11931637, 12716056]; PAPSS2 [PMID 9576487, 9668121, 9714015, 9771708, 11931637, 12716056 and 1 more].
- sulfate is used to produce 5'-adenylyl sulfate(2-) [PMID 9576487, 9668121, 9771708, 11931637, 12716056].
- 5'-adenylyl sulfate(2-) is used to produce 3'-phosphonato-5'-adenylyl sulfate(4-) [PMID 9576487, 9668121, 9771708, 11931637, 12716056].
- Each of PAPSS1, PAPSS2 controls production of 3'-phosphonato-5'-adenylyl sulfate(4-), 5'-adenylyl sulfate(2-) [PMID 9576487, 9668121, 9771708, 11931637, 12716056].